# SRRM1
Organism: Homo sapiens
Identifier: Q8IYB3
Protein name: Serine/arginine repetitive matrix protein 1

Regulation collected from pathway and interaction resources:
ATR (Serine/threonine-protein kinase ATR) acts on SRRM1 [SPIKE; PMID 18077418]
CDK2 (Cyclin-dependent kinase 2) acts on SRRM1 [HPRD, NetworKIN, PhosphoSite, iPTMnet, phosphoELM; PMID 17570479]
SRPK1 (SRSF protein kinase 1) acts on SRRM1 [HPRD, PhosphoPoint; PMID 9472028]
Signalling regulators without a cited paper, each activates SRRM1: AAAS, NUP153, NUP155, NUP188, NUP205, NUP210, NUP214, NUP35, NUP42, NUP43, NUP50, NUP85, NUP88, NUP93, NUP98, POM121, RAE1, RANBP2, SEH1L, TPR [Wang]
Signalling regulators without a cited paper, each acts on SRRM1: MTOR [HPRD, PhosphoSite, iPTMnet, phosphoELM]
AR (Androgen receptor) regulates transcription of SRRM1 [HTRIdb; PMID 20610535]
Phosphorylation at Thr572 by MTOR [HPRD, PhosphoSite, phosphoELM]
Phosphorylation at Thr574 by MTOR [HPRD, PhosphoSite, phosphoELM]
Phosphorylation at Ser769 by CDK2 [HPRD, PhosphoSite, phosphoELM]
Phosphorylation at Ser773 by CDK2 [HPRD, PhosphoSite, phosphoELM]
Binding partners, no direction known: CLK2 [HINT, IntAct; PMID 26871637, 25416956]; DEK [BioGRID, HPRD; PMID 10908574]; FUS [HPRD, SPIKE; PMID 12581738, 16713569]; NXF1 [SPIKE, Wang; PMID 16713569]; RNPS1 [HINT, IntAct, SPIKE, Wang; PMID 17353931, 33961781, 16713569]; SRPK2 [HINT, IntAct, Lit-BM-17; PMID 23602568, 32707033, 33961781, 26167880]; YWHAG [DOMINO, HINT, HPRD, IntAct, SPIKE; PMID 15324660, 17353931, 36931259, 17145710]

Intercellular roles and location: intracellular